Organism: Homo sapiens
Source: UniProt family, family

Members (3):
ZC2HC1A, ZC2HC1B, ZC2HC1C

Category: ZC2HC1